Reduced, PTGS2 function leads to Increased, leukocyte adherence
Key event relationship 1543, AOP-Wiki
Upstream event: Reduced, PTGS2 function
Downstream event: Increased, leukocyte adherence

Part of:
- NSAID induced PTGS2 inactivation to gastric ulcer (AOP 228)